Reaction: CO2 (MNXM13) + a 3-oxoacyl-[acyl-carrier protein] (MNXM7099) + ACP (MNXM740696) = Acyl-[acyl-carrier protein] (MNXM729096) + Malonyl-acyl-carrierprotein- (MNXM731940)
Not balanced or not checked.

The same reaction in each source database:
- ModelSEED: Malonyl-acyl-carrierprotein- + Acyl-[acyl-carrier protein] = CO2 + ACP + 3-Oxoacyl-[acyl-carrier protein]

Names: Acyl-[acyl-carrier-protein]:malonyl-[acyl-carrier-protein] C-acyltransferase (decarboxylating); 3-ketoacyl-acyl carrier protein synthase; 3-oxoacyl-[acyl-carrier-protein] synthase; 3-oxoacyl:ACP synthase I; Acyl-[acyl-carrier-protein]:malonyl-[acyl-carrier-protein]; C-acyltransferase (decarboxylating); FabB; FabF1; KAS I; KASI; R02768; acyl-[acyl-carrier protein]:malonyl-[acyl-carrier protein] C-acyltransferase (decarboxylating); acyl-[acyl-carrier-protein]:malonyl-[acyl-carrier-protein] C-acyltransferase (decarboxylating); acyl-malonyl acyl carrier protein-condensing enzyme; acyl-malonyl(acyl-carrier-protein)-condensing enzyme; beta-ketoacyl acyl carrier protein synthase; beta-ketoacyl synthetase; beta-ketoacyl-ACP synthase I; beta-ketoacyl-ACP synthetase; beta-ketoacyl-[acyl carrier protein] synthase; beta-ketoacyl-acyl carrier protein synthetase; beta-ketoacyl-acyl-carrier-protein synthase I; beta-ketoacylsynthase; condensing enzyme; fatty acid condensing enzyme; 2.3.1.41-RXN.e; beta-ketoacyl-[acyl-carrier-protein] synthase I
EC numbers: 2.3.1.41 (beta-ketoacyl-[acyl-carrier-protein] synthase I)
Source identifiers: ModelSEED rxn06238, ModelSEED rxn37913
MetaNetX MNXR147810
